RHEA:85339: (3R)-hydroxyoctacosanoyl-CoA + NAD(+) = 3-oxooctacosanyol-CoA + NADH + H(+)

Left side:
- (3R)-hydroxyoctacosanoyl-CoA [(R)-3-hydroxyoctacosanoyl-CoA(4−)]: CHEBI:76382; formula C49H86N7O18P3S, charge -4; SMILES CCCCCCCCCCCCCCCCCCCCCCCCC[C@@H](O)CC(=O)SCCNC(=O)CCNC(=O)[C@H](O)C(C)(C)COP(=O)([O-])OP(=O)([O-])OC[C@H]1O[C@@H](n2cnc3c(N)ncnc32)[C@H](O)[C@@H]1OP(=O)([O-])[O-]
- NAD(+) [NAD(1−)]: CHEBI:57540; formula C21H26N7O14P2, charge -1; SMILES NC(=O)c1ccc[n+]([C@@H]2O[C@H](COP(=O)([O-])OP(=O)([O-])OC[C@H]3O[C@@H](n4cnc5c(N)ncnc54)[C@H](O)[C@@H]3O)[C@@H](O)[C@H]2O)c1
Right side:
- 3-oxooctacosanyol-CoA [3-oxo-octacosanoyl-CoA(4−)]: CHEBI:73976; formula C49H84N7O18P3S, charge -4; SMILES CCCCCCCCCCCCCCCCCCCCCCCCCC(=O)CC(=O)SCCNC(=O)CCNC(=O)[C@H](O)C(C)(C)COP(=O)([O-])OP(=O)([O-])OC[C@H]1O[C@@H](n2cnc3c(N)ncnc32)[C@H](O)[C@@H]1OP(=O)([O-])[O-]
- NADH [NADH(2−)]: CHEBI:57945; formula C21H27N7O14P2, charge -2; SMILES NC(=O)C1=CN([C@@H]2O[C@H](COP(=O)([O-])OP(=O)([O-])OC[C@H]3O[C@@H](n4cnc5c(N)ncnc54)[C@H](O)[C@@H]3O)[C@@H](O)[C@H]2O)C=CC1
- H(+) [hydron]: CHEBI:15378; formula H, charge 1; SMILES [H+]
Reaction SMILES (left to right): CCCCCCCCCCCCCCCCCCCCCCCCC[C@@H](O)CC(=O)SCCNC(=O)CCNC(=O)[C@H](O)C(C)(C)COP(=O)([O-])OP(=O)([O-])OC[C@H]1O[C@@H](N2C=NC3=C2N=CN=C3N)[C@H](O)[C@@H]1OP(=O)([O-])[O-].NC(=O)C1=CC=C[N+]([C@@H]2O[C@H](COP(=O)([O-])OP(=O)([O-])OC[C@H]3O[C@@H](N4C=NC5=C4N=CN=C5N)[C@H](O)[C@@H]3O)[C@@H](O)[C@H]2O)=C1>>CCCCCCCCCCCCCCCCCCCCCCCCCC(=O)CC(=O)SCCNC(=O)CCNC(=O)[C@H](O)C(C)(C)COP(=O)([O-])OP(=O)([O-])OC[C@H]1O[C@@H](N2C=NC3=C2N=CN=C3N)[C@H](O)[C@@H]1OP(=O)([O-])[O-].NC(=O)C1=CN([C@@H]2O[C@H](COP(=O)([O-])OP(=O)([O-])OC[C@H]3O[C@@H](N4C=NC5=C4N=CN=C5N)[C@H](O)[C@@H]3O)[C@@H](O)[C@H]2O)C=CC1.[H+]
Status: preliminary, chemically balanced.
Comment: Inferred from experimental evidence in parent RHEA:32711.
Specific form of: a very-long-chain (3R)-3-hydroxyacyl-CoA + NAD(+) = a very-long-chain 3-oxoacyl-CoA + NADH + H(+) (RHEA:78871)

Enzymes curated in Swiss-Prot (3 proteins, 3 organisms):
- Homo sapiens (Human): HSD17B4, Peroxisomal multifunctional enzyme type 2 (P51659; physiological direction left-to-right; curator inference; PMID:11734571, PMID:9482850)
- Mus musculus (Mouse): Hsd17b4, Peroxisomal multifunctional enzyme type 2 (P51660; physiological direction left-to-right; by similarity)
- Rattus norvegicus (Rat): Hsd17b4, Peroxisomal multifunctional enzyme type 2 (P97852; physiological direction left-to-right; by similarity)

Literature: PMID:35951481
